MNXR188026: reaction in the MetaNetX namespace

Reaction: N-(2-ethyl-6-methylphenyl)-2-chloroacetamide (MNXM165882) + ethyl formate (MNXM52766) + 2 Oxidized-ferredoxins (MNXM588581) + H2O (WATER) = 2 H(+) (MNXM1) + acetochlor (MNXM40048) + 2 Reduced-ferredoxins (MNXM681091) + O2 (MNXM735438)
Mass and charge balanced.
Compounds:
- N-(2-ethyl-6-methylphenyl)-2-chloroacetamide (MNXM165882; chebi:136494), C11H14ClNO, charge 0, SMILES CCC1=C(NC(=O)CCl)C(C)=CC=C1
- ethyl formate (MNXM52766; chebi:52342), C3H6O2, charge 0, SMILES CCOC=O
- Oxidized-ferredoxins (MNXM588581; seedM:cpd27757), Fe2S2*8, charge 6, SMILES [*][*][Fe+3]1([*][*])S[Fe+3]([*][*])([*][*])S1
- H2O (WATER; mnx:WATER), H2O, charge 0, SMILES [H]O[H]
- H(+) (MNXM1; mnx:PROTON), H, charge 1, SMILES [H+]
- acetochlor (MNXM40048; chebi:2394), C14H20ClNO2, charge 0, SMILES CCOCN(C(=O)CCl)C1=C(C)C=CC=C1CC
- Reduced-ferredoxins (MNXM681091; seedM:cpd28082), Fe2S2*8, charge 5, SMILES [*][*][Fe+2]1([*][*])S[Fe+3]([*][*])([*][*])S1
- O2 (MNXM735438; chebi:15379), O2, charge 0, SMILES O=O

The same reaction in each source database:
- ModelSEED rxn48474: O2 + 2 H+ + Acetochlor + 2 Reduced-ferredoxins = H2O + 2 Oxidized-ferredoxins + 2-chloro-N-(2-ethyl,6-methylphenyl)acetamide + ethyl formate
